Organism: Sulfolobus acidocaldarius (strain ATCC 33909 / DSM 639 / JCM 8929 / NBRC 15157 / NCIMB 11770)

Sub-pathway: NAD(+) from deamido-NAD(+) (ammonia route)
Step 1 of 1: NH(3)-dependent NAD(+) synthetase, gene nadE (Saci_0009), UniProt Q4JCP0, EC 6.3.1.5
  deamido-NAD(+) + NH4(+) + ATP = AMP + diphosphate + NAD(+) + H(+) [RHEA:21188]
  Evidence for the pathway: by sequence model

Sub-pathway: NAD(+) from nicotinamide D-ribonucleotide
Step 1 of 1: Nicotinamide-nucleotide adenylyltransferase 1, gene Saci_0300, UniProt Q4JBW3, EC 2.7.7.1
  beta-nicotinamide D-ribonucleotide + ATP + H(+) = diphosphate + NAD(+) [RHEA:21360]
  Location: Cytoplasm
  Evidence for the pathway: by sequence model
Step 1 of 1: Nicotinamide-nucleotide adenylyltransferase 2, gene Saci_0720, UniProt Q4JAT0, EC 2.7.7.1
  beta-nicotinamide D-ribonucleotide + ATP + H(+) = diphosphate + NAD(+) [RHEA:21360]
  Location: Cytoplasm
  Evidence for the pathway: by sequence model

Pathway: NAD(+) biosynthesis (cofactor biosynthesis) in Sulfolobus acidocaldarius (strain ATCC 33909 / DSM 639 / JCM 8929 / NBRC 15157 / NCIMB 11770).
